Organism: Oryctolagus cuniculus
Source: PhosphoSitePlus regulatory sites

Modified sites with a known effect (5):
- Y487 phosphorylation: SLANIDFyAQVSDIT | domain GHBP | function: molecular association, regulation | protein binding: SOCS2 (induced); CISH (induced) | PMID 17666591
- Y534 phosphorylation: NFIMDNAyFCEADAK | domain GHBP | function: molecular association, regulation | protein binding: STAT5A (induced); STAT5B (induced) | PMID 17666591
- Y566 phosphorylation: SFNQEDIyITTESLT | domain GHBP | function: molecular association, regulation | protein binding: STAT5A (induced); STAT5B (induced) | PMID 17666591
- Y595 phosphorylation: SEMPVPDyTSIHLVQ | domain GHBP | function: molecular association, regulation | protein binding: SOCS2 (induced); CISH (induced) | PMID 17666591
- Y627 phosphorylation: EFLSSCGyVSTDQLN | function: molecular association, regulation | protein binding: STAT5A (induced); STAT5B (induced) | PMID 17666591

Protein: GHR (growth hormone receptor)
Protein type: Membrane protein, integral; Receptor, cytokine
UniProt: P19941
